Organism: Hahella chejuensis (strain KCTC 2396)

Sub-pathway: pyridoxine 5'-phosphate from D-erythrose 4-phosphate
Step 2 of 5: Erythronate-4-phosphate dehydrogenase, gene pdxB (HCH_02292), UniProt Q2SJQ9, EC 1.1.1.290
  4-phospho-D-erythronate + NAD(+) = (R)-3-hydroxy-2-oxo-4-phosphooxybutanoate + NADH + H(+) [RHEA:18829]
  Location: Cytoplasm
  Evidence for the pathway: by sequence model
Step 3 of 5: Phosphoserine aminotransferase, gene serC (HCH_04982), UniProt Q2SCF2, EC 2.6.1.52
  O-phospho-L-serine + 2-oxoglutarate = 3-phosphooxypyruvate + L-glutamate [RHEA:14329]
  4-(phosphooxy)-L-threonine + 2-oxoglutarate = (R)-3-hydroxy-2-oxo-4-phosphooxybutanoate + L-glutamate [RHEA:16573]
  Cofactors: pyridoxal 5'-phosphate
  Location: Cytoplasm
  Function: Catalyzes the reversible conversion of 3-phosphohydroxypyruvate to phosphoserine and of 3-hydroxy-2-oxo-4-phosphonooxybutanoate to phosphohydroxythreonine.
  Evidence for the pathway: by sequence model

Pathway: pyridoxine 5'-phosphate biosynthesis (cofactor biosynthesis) in Hahella chejuensis (strain KCTC 2396).
